Causal activity model. Organism: Xenopus tropicalis, Xenopus laevis.

1. transcription corepressor activity, enabled by sox9 [luciferase reporter gene assay: PMID 22927467]
   part of: neural crest formation (input tle4; input sumo1.L) [PMID 22927467]
2. transcription corepressor activity, enabled by sox9 [luciferase reporter gene assay: PMID 22927467]
   part of: inner ear development (input sumo1.L; input tle4) [PMID 22927467]

Gene products: sox9, sumo1.L, tle4

Model: enabled by sox9 Xenopus